zgc:100864 (ZFIN:ZDB-GENE-041014-242)
GO-CAM causal activity model. Organism: Danio rerio.

Other statements:
- gfus.2 (located in cellular_component) [GO_REF:0000015]